L-valine biosynthesis in Xanthomonas campestris pv. campestris (strain B100)

Class: Amino-acid biosynthesis

Sub-pathway: L-valine from pyruvate
Step 2 of 4: Ketol-acid reductoisomerase (NADP(+)), gene ilvC (xcc-b100_0874), UniProt B0RP32, EC 1.1.1.86
  (2R)-2,3-dihydroxy-3-methylbutanoate + NADP(+) = (2S)-2-acetolactate + NADPH + H(+) [RHEA:22068]
  (2R,3R)-2,3-dihydroxy-3-methylpentanoate + NADP(+) = (S)-2-ethyl-2-hydroxy-3-oxobutanoate + NADPH + H(+) [RHEA:13493]
  Cofactors: Mg(2+)
  Evidence for the pathway: by sequence model
Step 3 of 4: Dihydroxy-acid dehydratase, gene ilvD (xcc-b100_0370), UniProt B0RMB4, EC 4.2.1.9
  (2R)-2,3-dihydroxy-3-methylbutanoate => 3-methyl-2-oxobutanoate + H2O [RHEA:24809]
  (2R,3R)-2,3-dihydroxy-3-methylpentanoate => (S)-3-methyl-2-oxopentanoate + H2O [RHEA:27694]
  Cofactors: [2Fe-2S] cluster, Mg(2+)
  Function: Functions in the biosynthesis of branched-chain amino acids. Catalyzes the dehydration of (2R,3R)-2,3-dihydroxy-3-methylpentanoate (2,3-dihydroxy-3-methylvalerate) into 2-oxo-3-methylpentanoate (2-oxo-3-methylvalerate) and of (2R)-2,3-dihydroxy-3-methylbutanoate (2,3-dihydroxyisovalerate) into 2-oxo-3-methylbutanoate (2-oxoisovalerate), the penultimate precursor to L-isoleucine and L-valine, respectively.
  Evidence for the pathway: by sequence model
